Organism: Homo sapiens
Source: PhosphoSitePlus regulatory sites

Modified sites with a known effect (3):
- T27 phosphorylation: VCQEVLKtPVRTTAC | domain zf-C3HC4_2 | function: ubiquitination; phosphorylation | process: cell cycle regulation; DNA repair, induced | note: induces ubiquitination at K158; Induces RPA2 phoshorylation, DNA end resection, homologous recombination and cell survival | PMID 38309501
- S124 phosphorylation: IIPNFQIsQDSVGNS | function: ubiquitination | process: cell cycle regulation; DNA repair, induced | note: induces ubiquitination at K158 | PMID 38309501
- K158 ubiquitylation: SSGHPTFkCPLCQES | domain zf-Di19 | function: protein degradation | process: DNA repair, induced | PMID 38309501

Protein: RNF138 (ring finger protein 138)
Protein type: EC 6.3.2.-; EC 6.3.2.19; Ligase; UBIQUITIN LIGASE; Ubiquitin conjugating system; Ubiquitin ligase
UniProt: Q8WVD3
